Enzyme: EPHA3 (EPH receptor A3)
Organism: Homo sapiens
Source: iPTMnet

Substrates (phosphorylation sites) (2):
- EPHA3 (EPH receptor A3): Y596 (HPRD); Y602 (HPRD); Y779 (HPRD); Y596 (SIGNOR); Y602 (SIGNOR); Y779 (SIGNOR); Y596 (UniProt); Y602 (UniProt); Y701 (UniProt); Y779 (UniProt); PMID 11870224, 18547520
- STAT3 (signal transducer and activator of transcription 3): Y705 (HPRD); PMID 10918587, 11294897, 11350938, 11940572, 12244095, 12576423, 12626508, 14551213, 16497976, 17016520, 17389395, 19901323 and 1 more
